Organism: Schizosaccharomyces pombe
Source: Gene Ontology annotations (PomBase)

Activated targets (1):
- fep1 (SPAC23E2.01), Fe-sensing transcription factor Fep1: target of transcription coactivator activity, experiment, during or as part of cellular response to iron ion starvation, positive regulation of transcription by RNA polymerase II, PMID 37923140

Regulon: grx4 regulon
Regulator gene: SPBC26H8.06, CIA machinery monothiol glutaredoxin Grx4
